gossypin
Rattus norvegicus, Comparative Toxicogenomics Database, MeSH C022944

Interactions in context:
- gossypin inhibits the reaction [Lipopolysaccharides results in decreased expression of CAT protein] (PMID 37148149)
- gossypin inhibits the reaction [Oleic Acid results in increased activity of CAT protein] (PMID 37696682)
- gossypin inhibits the reaction [Lipopolysaccharides results in increased expression of CRP protein] (PMID 37148149)
- gossypin inhibits the reaction [Oleic Acid results in increased expression of CXCL8 protein] (PMID 37696682)
- gossypin inhibits the reaction [Lipopolysaccharides results in decreased expression of HMOX1 protein] (PMID 37148149)
- gossypin inhibits the reaction [Lipopolysaccharides results in decreased expression of IL10 protein] (PMID 37148149)
- gossypin inhibits the reaction [Lipopolysaccharides results in increased expression of IL13 protein] (PMID 37148149)
- gossypin inhibits the reaction [Lipopolysaccharides results in increased expression of IL17A protein] (PMID 37148149)
- gossypin inhibits the reaction [Lipopolysaccharides results in increased expression of IL18 protein] (PMID 37148149)
- gossypin inhibits the reaction [Lipopolysaccharides results in increased expression of IL1B protein] (PMID 37148149)
- gossypin inhibits the reaction [Oleic Acid results in increased expression of IL1B mRNA] (PMID 37696682)
- gossypin inhibits the reaction [Lipopolysaccharides results in decreased expression of IL4 protein] (PMID 37148149)
- gossypin inhibits the reaction [Lipopolysaccharides results in increased expression of IL5 protein] (PMID 37148149)
- gossypin inhibits the reaction [Lipopolysaccharides results in increased expression of IL6 protein] (PMID 37148149)
- gossypin inhibits the reaction [Oleic Acid results in increased expression of IL6 mRNA] (PMID 37696682)
- gossypin inhibits the reaction [Lipopolysaccharides results in increased expression of MPO protein] (PMID 37148149)
- gossypin inhibits the reaction [Lipopolysaccharides results in decreased expression of NFE2L2 protein] (PMID 37148149)
- gossypin inhibits the reaction [Lipopolysaccharides results in increased expression of PTGS2 protein] (PMID 37148149)
- gossypin inhibits the reaction [Lipopolysaccharides results in increased expression of TGFB1 protein] (PMID 37148149)
- gossypin inhibits the reaction [Lipopolysaccharides results in increased expression of TNF protein] (PMID 37148149)
- gossypin inhibits the reaction [Oleic Acid results in increased expression of TNF mRNA] (PMID 37696682)
- gossypin inhibits the reaction [Oleic Acid results in increased expression of TNF protein] (PMID 37696682)

Effects on cell and tissue processes:
- gossypin inhibits the reaction [[Lipopolysaccharides affects glutathione metabolic process] which results in decreased abundance of Glutathione] (PMID 37148149)
- gossypin inhibits the reaction [[Oleic Acid affects glutathione metabolic process] which results in decreased abundance of Glutathione], in Lung (PMID 37696682)
- gossypin inhibits the reaction [Lipopolysaccharides results in increased leukocyte migration involved in inflammatory response], in Lung (PMID 37148149)
- gossypin inhibits the reaction [[Lipopolysaccharides results in increased lipid oxidation] which results in increased abundance of Malondialdehyde] (PMID 37148149)
- gossypin inhibits the reaction [[Oleic Acid results in increased lipid oxidation] which results in increased abundance of Lipid Peroxides], in Lung (PMID 37696682)
- gossypin inhibits the reaction [Lipopolysaccharides results in increased macrophage migration], in Lung (PMID 37148149)
- gossypin inhibits the reaction [lead acetate results in decreased monoamine oxidase activity], in Brain (PMID 19647414)
- gossypin inhibits the reaction [lead acetate results in increased negative regulation of catalase activity], in Brain (PMID 19647414)
- gossypin inhibits the reaction [lead acetate results in increased negative regulation of superoxide dismutase activity], in Brain (PMID 19647414)
- gossypin inhibits the reaction [Lipopolysaccharides results in decreased oxytocin production] (PMID 37148149)
- gossypin inhibits the reaction [lead acetate results in increased positive regulation of lipid catabolic process], in Brain (PMID 19647414)
- gossypin inhibits the reaction [lead acetate results in increased positive regulation of reactive oxygen species biosynthetic process], in Brain (PMID 19647414)
- gossypin inhibits the reaction [[Lipopolysaccharides affects prostaglandin metabolic process] which results in increased abundance of Dinoprostone] (PMID 37148149)
- gossypin inhibits the reaction [Oleic Acid results in decreased superoxide dismutase activity], in Lung (PMID 37696682)
